Type: small molecule
Organism: Homo sapiens

Targets:
1. [this small molecule] up-regulates CEBPA (indirect). PMID 11279134
2. [this small molecule] up-regulates CEBPB (indirect). PMID 8754811, PMID 11279134
3. [this small molecule] up-regulates PPARG (indirect). PMID 11279134
4. [this small molecule] down-regulates the activity of PDE1A by chemical inhibition. PMID 22014080
5. [this small molecule] down-regulates the activity of PDE1B by chemical inhibition. PMID 22014080
6. [this small molecule] down-regulates the activity of PDE1C by chemical inhibition. PMID 22014080

Regulator: 3-isobutyl-1-methyl-7H-xanthine
Identifier: CHEBI:34795